SEED subsystem: Pyridoxin(Vitamin B6) Degradation Pathway

Functional roles, each with the reactions it catalyses.

2-(acetamidomethylene)succinate hydrolase (EC 3.5.1.29)
  rxn01205: 2 H2O + H+ + 2-(Acetamidomethylene)succinate => CO2 + NH3 + Acetate + 4-Oxobutanoate
Pyridoxine 4-oxidase (EC 1.1.3.12)
  rxn01252: O2 + Pyridoxol => H2O2 + Pyridoxal

Class: Cofactors, Vitamins, Prosthetic Groups, Pigments > Pyridoxine